Causal activity model. Organism: Danio rerio.

1. activity of gba1 [PMID 31562193]
   is causally upstream of or within glucosylceramide metabolic process [PMID 31562193]

2. activity of gba2 [PMID 31562193]
   is causally upstream of or within glucosylceramide metabolic process [PMID 31562193]
Other statements:
- gba1
- gba2
- glucosylceramide metabolic process
- molecular_function

Gene products: gba1, gba2

Model: Glucosylceramide metabolic process enabled by gba and gba2 Drer